Regulon: YbzH regulon
Organism: Bacillus subtilis subsp. subtilis str. 168
Source: RegPrecise 3
Regulator type: Transcription factor
Regulation mode: repressor
Size: 2 genes in 2 operons
Method: comparative genomics reconstruction; positions are relative to the first gene's start codon
Biological process: Metabolite transport
Regulator family: ArsR
Regulator locus tag: BSU01889
Regulog: YbzH - Bacillales

Regulated operons:
Operon ybcL
  Site: ATATCGACATATTACGATGT at -90 (score 6.4)
  ybcL (BSU01890): Putative efflux transporter
Operon ybzH
  Site: ATATCGAAATATAACGATAT at -30 (score 6.6)
  ybzH (BSU01889): Transcriptional regulator, ArsR family
